MNXR111595: R08012

Reaction: (S)-eriodictyol = (S)-homoeriodictyol
Not balanced or not checked.

The same reaction in each source database:
- KEGG R08012: Eriodictyol <=> Homoeriodictyol
- ModelSEED rxn07802 (R08012): Eriodictyol = Homoeriodictyol
